pbpX
Bacillus subtilis 168, DBTBS 4.1

Genes
Genes Synonyms Direction Genome position Function COG ID
pbpX
+ 1765859..1767034 COG1680V

Operon evidence: Genome analysis
Reference: Cao M & Helmann JD (2004)

Promoters

Binding factor Regulation Location Absolute position Binding seq.(cis-element) Experimental evidence
SigW Promoter ND 1765780..1765818 TTTTTGACAACTTTTTTAGGGCTTTATTCGTCTAACAAA Cao M & Helmann JD (2004): RG
SigX Promoter ND 1765780..1765818 TTTTTGACAACTTTTTTAGGGCTTTATTCGTCTAACAAA Cao M & Helmann JD (2004): ROMA RG

Terminator

Terminator sequence Absolute position Position from stop codon Free energy [kcal/mol] Downstream of
CACATTTACAATGAAGTTGTAACATTTGTTTTTTTAACA
     >>>>>>>   <<<<<<<
1767133..1767149
99..115
-6.1
pbpX
